# 2,6-Dimethyldeca-2,4,6,8-tetraenedial
KEGG compound C21078

[Reactions]
- all-trans-8'-Apo-beta-carotenal + Oxygen <=> 13-Apo-beta-carotenone + 2,6-Dimethyldeca-2,4,6,8-tetraenedial (R11052, EC 1.13.11.82)
